Pyruvate dehydrogenase kinase (PDHK) family
Class: enzyme

Members:
1. branched chain keto acid dehydrogenase kinase: BCKDK (branched chain keto acid dehydrogenase kinase)